Organism: Salmonella newport (strain SL254)

Sub-pathway: S-methyl-5-thio-alpha-D-ribose 1-phosphate from S-methyl-5'-thioadenosine (hydrolase route)
Step 1 of 2: 5'-methylthioadenosine/S-adenosylhomocysteine nucleosidase, gene mtnN (SNSL254_A0228), UniProt B4SUY9, EC 3.2.2.9
  S-adenosyl-L-homocysteine + H2O = S-(5-deoxy-D-ribos-5-yl)-L-homocysteine + adenine [RHEA:17805]
  S-methyl-5'-thioadenosine + H2O = 5-(methylsulfanyl)-D-ribose + adenine [RHEA:13617]
  5'-deoxyadenosine + H2O => 5-deoxy-D-ribose + adenine [RHEA:29859]
  Evidence for the pathway: by sequence model

Pathway: L-methionine biosynthesis via salvage pathway (amino-acid biosynthesis) in Salmonella newport (strain SL254).
